Synthesis of 2,4,4,6-Tetrasubstituted Tetrahydropyrans by Silyl-Prins Cyclization of Vinylsilyl Alcohols
PMC10242753
